Organism: Roseiflexus castenholzii (strain DSM 13941 / HLO8)

Sub-pathway: L-leucine from 3-methyl-2-oxobutanoate
Step 2 of 4: 3-isopropylmalate dehydratase large subunit, gene leuC (Rcas_1549), UniProt A7NJH2, EC 4.2.1.33
  (2R,3S)-3-isopropylmalate = (2S)-2-isopropylmalate [RHEA:32287]
  Cofactors: [4Fe-4S] cluster
  Function: Catalyzes the isomerization between 2-isopropylmalate and 3-isopropylmalate, via the formation of 2-isopropylmaleate.
  Evidence for the pathway: by sequence model
Step 2 of 4: 3-isopropylmalate dehydratase small subunit, gene leuD (Rcas_1548), UniProt A7NJH1, EC 4.2.1.33
  (2R,3S)-3-isopropylmalate = (2S)-2-isopropylmalate [RHEA:32287]
  Evidence for the pathway: by sequence model

Pathway: L-leucine biosynthesis (amino-acid biosynthesis) in Roseiflexus castenholzii (strain DSM 13941 / HLO8).
